VPS52 (vacuolar protein sorting 52 homolog (S. cerevisiae))
Signalling relations curated in SPIKE. Organism: Homo sapiens.

Interacts with: ATP6V0D1 (IP) [PMID 16713569]